A human gene variant entry

Variations:
- mutations; OmimVar: 605995

Networks:
- Cytoskeleton in neurons (nt06541)

Diseases:
- Charcot-Marie-Tooth disease (H00264)

The variant described above: KIF1B mutation
KEGG variant 23095v1, Homo sapiens
Type: Loss of function
Gene: KIF1B  kinesin family member 1B

References:
- Zhao C et al. Charcot-Marie-Tooth disease type 2A caused by mutation in a microtubule motor KIF1Bbeta. Cell 105:587-97 (2001) doi:10.1016/s0092-8674(01)00363-4
- Schlisio S et al. The kinesin KIF1Bbeta acts downstream from EglN3 to induce apoptosis and is a potential 1p36 tumor suppressor. Genes Dev 22:884-93 (2008) doi:10.1101/gad.1648608
